Organism: Homo sapiens
Source: DisGeNet, disease

Members (5):
- ANK1, EPB42, SLC4A1, SPTA1, SPTB

Category: Anemia, hereditary spherocytic hemolytic